# Cation diffusion facilitator (CDF) transporter (TC 2.A.4)
Organism: Homo sapiens
Source: UniProt family, family

Members (10):
SLC30A1, SLC30A10, SLC30A2, SLC30A3, SLC30A4, SLC30A5, SLC30A6, SLC30A7, SLC30A8, SLC30A9